Candidate Homo sapiens genes, from OCR of the figure and alias matching: PTEN, APC, CDH1, CENPC, RNH1, AR, MC1R

Caption: PTEN localization and interactions with representative partners. Canonical PTEN (red) can be found in the cytoplasm or in cytoplasmic organelles (ER, mitochondria) and in the nucleus. The primary cellular substrate of PTEN is the second messenger phosphatidylinositol (3,4,5)-triphosphate (PIP3), which hydrolyzes giving phosphatidylinositol (4,5)-biphosphate (PIP2), thus regulating the PI3K pathway. PTEN needs to be recruited on the membrane to perform this function. The association with the membrane is regulated, among others, by interaction with PDZ-domain proteins (MAGI1/2/3). PDZ interaction between PTEN and Bazooka (a PDZ-domain containing protein) is also important for the formation of the PAR/aPKC complex, which is required for the separation of apical and basolateral plasma membrane domains, for the asymmetric localization of cell fate determinants and for the proper orientation of the mitotic spindle. In the cytoplasm, PTEN also dephosphorylates FAK thus inhibiting cell adhesion. Finally, cytoplasmic PTEN also functions as a scaffolding protein. It associates with androgen receptor (AR), with melanocortin-1 receptor (MC1R) as well as with Amplified in breast cancer 1 (AIB1), a transcriptional coactivator. In all cases PTEN regulates the stability of these proteins by promoting their degradation. In the nucleus, PTEN also functions as a scaffolding protein. It interacts with transcription factors regulating their activity [p53, SMAD3, MTF-1 (metal-responsive transcription factor 1)]. It correlates with miRNA processing by interacting with RNH1 and interfering with the formation of Drosha complex and it promotes degradation of nuclear located proteins as in the case of pAKT. Nuclear PTEN interacts also with CENP/C promoting chromosomal integrity and positively regulates expression of Rad51, which reduces the incidence of spontaneous double-strand breaks (DSBs). Additionally, PTEN is required in the nucleus for the formation of the APC/CDH1 complex, which is a regulator of cellular senescence and cell cycle. Canonical PTEN located in the ER is associated with Ca2+ release and regulation of apoptosis through interaction with the inositol 1,4,5-trisphosphate receptors (IP3Rs). A translational variant of PTEN (PTEN-L, green) is secreted and associated with the mitochondria. PTEN-L exerts its phosphatase activity outside the cell boundaries, whereas in mitochondria it is related to mitochondria structure and energy production.
Paper: Focus on PTEN Regulation. Miriam Bermúdez Brito, et al. Front Oncol. 2015;5:166. PMC4515857, F3
Pathway figure: PTEN localization and interactions with representative partners
